Pathway figure: A simplified tetrapyrrole biosynthetic pathway
Paper: Identification and molecular characterization of the second Chlamydomonas gun4 mutant, gun4-II . Phillip B Grovenstein, et al. F1000Res. 2013;2:142. PMC3931455, F1
Text mining of the figure suggests these Homo sapiens genes: CHIA

Caption: Light regulated steps are in red. Dashed arrows denote multiple enzymatic steps and green arrows point to steps that are positively regulated by the GUN4 protein, respectively. Tetrapyrrole intermediates and enzymes are shown in black and bold black type, respectively. Readers are advised to look in the text for full names of tetrapyrrole intermediates and enzymes, which are abbreviated in this figure.
